Organisms with evidence: Nicotiana attenuata, Nicotiana tabacum
Source: MetaCyc

Reaction steps:
1. (2E,6E)-farnesyl diphosphate => (+)-5-epi-aristolochene + diphosphate (EC 4.2.3.61)
   enzyme: 5-epi-aristolochene synthase [Nicotiana attenuata], encoded by EAS34 (Q84LF1), EAS12 (Q84LF2), EAS37 (Q84LF0)
   enzyme: 5-epi-aristolochene synthase [Nicotiana tabacum], encoded by TEAS (Q40577); cofactors: Mg2+; located in cytoplasm
2. (+)-5-epi-aristolochene + oxygen + a reduced [NADPH-hemoprotein reductase] => 3-deoxycapsidiol + H2O + an oxidized [NADPH-hemoprotein reductase]
   enzyme: 5-epi-aristolochene 1-hydroxylase [Nicotiana tabacum], encoded by CYP71D20 (Q94FM7)
3. 3-deoxycapsidiol + oxygen + a reduced [NADPH-hemoprotein reductase] => capsidiol + H2O + an oxidized [NADPH-hemoprotein reductase]
   enzyme: 3-deoxycapsidiol 3-hydroxylase [Nicotiana tabacum], encoded by CYP71D20 (Q94FM7)
4. (+)-5-epi-aristolochene + oxygen + a reduced [NADPH-hemoprotein reductase] => 1-deoxycapsidiol + H2O + an oxidized [NADPH-hemoprotein reductase]
   enzyme: 5-epi-aristolochene 3-hydroxylase [Nicotiana tabacum], encoded by CYP71D20 (Q94FM7)
   follows step 1
5. 1-deoxycapsidiol + oxygen + a reduced [NADPH-hemoprotein reductase] => capsidiol + H2O + an oxidized [NADPH-hemoprotein reductase]
   enzyme: 1-deoxycapsidiol 1-hydroxylase [Nicotiana tabacum], encoded by CYP71D20 (Q94FM7)

Genes (5): EAS34, EAS12, EAS37, TEAS, CYP71D20

This is the pathway capsidiol biosynthesis

Identifier: PWY-2921
Pathway class: Sesquiterpenoid Biosynthesis; Terpenoid Phytoalexin Biosynthesis
Linked pathways: (2E,6E)-farnesyl diphosphate -> trans, trans-farnesyl diphosphate biosynthesis
Expected taxonomic range: Solanaceae
